Reaction: D-Glyceraldehyde 3-phosphate + D-Sedoheptulose 7-phosphate <-> D-Ribose 5-phosphate + D-Xylulose 5-phosphate (SABIO-RK)

Escherichia coli: transketolase (EC 2.2.1.1), tktA (P27302). Source: Transketolase A of Escherichia coli K12. Purification and properties of the enzyme from recombinant strains (PMID 7607225).
  D-Xylulose 5-phosphate + D-Ribose 5-phosphate => D-Glyceraldehyde 3-phosphate + D-Sedoheptulose 7-phosphate; rate law Michaelis-Menten; recombinant; pH 8.5, 30 °C; Km(D-Ribose 5-phosphate) 0.0014 M, Vmax 0.00084 katal g^-1
  D-Xylulose 5-phosphate + D-Ribose 5-phosphate => D-Glyceraldehyde 3-phosphate + D-Sedoheptulose 7-phosphate; rate law Michaelis-Menten; recombinant; pH 8.5, 30 °C; Km(D-Xylulose 5-phosphate) 0.00016 M, Vmax 0.001833 katal g^-1
  D-Xylulose 5-phosphate + D-Ribose 5-phosphate => D-Sedoheptulose 7-phosphate + D-Glyceraldehyde 3-phosphate; inhibited by D-Arabinose 5-phosphate; rate law Competitive inhibition; recombinant; pH 8.5, 30 °C; Ki(D-Arabinose 5-phosphate) 0.006 M, concentration(D-Arabinose 5-phosphate) 0.0025 M
  D-Ribose 5-phosphate + D-Xylulose 5-phosphate => D-Glyceraldehyde 3-phosphate + D-Sedoheptulose 7-phosphate; cofactor Mg2+, Thiamine diphosphate; concentration(Thiamine diphosphate) 1e-05 M, Kd(Mg2+) 3.6e-05 M
Homo sapiens: transketolase (EC 2.2.1.1), TKT (P29401). Source: Transketolase from human leukocytes. Isolation, properties and induction of polyclonal antibodies (PMID 2495942).
  D-Ribose 5-phosphate + D-Xylulose 5-phosphate => D-Sedoheptulose 7-phosphate + D-Glyceraldehyde 3-phosphate; tissue leukocyte; pH 7.6, 37 °C; concentration(unknown compound) 0.00038 mg/ml, Km(D-Xylulose 5-phosphate) 0.00019 M, concentration(D-Ribose 5-phosphate) 0.002 M
Homo sapiens: transketolase (EC 2.2.1.1), TKT (P29401). Source: Transketolase from human erythrocytes. Purification and properties (PMID 5141430).
  D-Xylulose 5-phosphate + D-Ribose 5-phosphate => D-Glyceraldehyde 3-phosphate + D-Sedoheptulose 7-phosphate; tissue erythrocyte; rate law Michaelis-Menten; pH 7.6, 37 °C; concentration(D-Ribose 5-phosphate) 0.0001 to 0.015 M, Vmax 3.967e-05 mol s^-1 g^-1, Km(D-Ribose 5-phosphate) 0.0017 M
Homo sapiens: transketolase (EC 2.2.1.1), TKTL1 (P51854). Source: Transketolase from human leukocytes. Isolation, properties and induction of polyclonal antibodies (PMID 2495942).
  D-Ribose 5-phosphate + D-Xylulose 5-phosphate => D-Glyceraldehyde 3-phosphate + D-Sedoheptulose 7-phosphate; tissue leukocyte; pH 7.6, 37 °C; Km(D-Ribose 5-phosphate) 0.00063 M, concentration(unknown compound) 0.00038 mg/ml, concentration(D-Xylulose 5-phosphate) 0.002 M
Mycobacterium tuberculosis: transketolase (EC 2.2.1.1), tkt (P9WG25). Source: Structure and function of the transketolase from Mycobacterium tuberculosis and comparison with the human enzyme (PMID 22645655).
  D-Xylulose 5-phosphate + D-Ribose 5-phosphate => D-Glyceraldehyde 3-phosphate + D-Sedoheptulose 7-phosphate; cofactor Mg2+, Thiamine diphosphate; rate law Ping Pong Bi Bi; recombinant; pH 7.6, 37 °C; concentration(D-Ribose 5-phosphate) 0 to 0.004 M, concentration(Mg2+) 0.002 M, Km(D-Xylulose 5-phosphate) 0.00035 ± 0.00012 M, concentration(D-Xylulose 5-phosphate) 0 to 0.004 M, concentration(Thiamine diphosphate) 0.0001 M, Km(D-Ribose 5-phosphate) 0.00082 ± 0.00012 M
Rattus norvegicus: transketolase (EC 2.2.1.1), Tkt (P50137). Source: Purification and properties of transketolase from fresh rat liver (PMID 6847198).
  D-Ribose 5-phosphate + D-Xylulose 5-phosphate => D-Glyceraldehyde 3-phosphate + D-Sedoheptulose 7-phosphate; tissue liver; rate law Michaelis-Menten; pH 7.6, 22 °C; concentration(unknown compound) 0.00081 mg/ml, Km(D-Xylulose 5-phosphate) 2.5e-05 M, concentration(D-Xylulose 5-phosphate) 5e-06 to 0.0001 M, concentration(D-Ribose 5-phosphate) 0.003 M
  D-Ribose 5-phosphate + D-Xylulose 5-phosphate => D-Sedoheptulose 7-phosphate + D-Glyceraldehyde 3-phosphate; tissue liver; rate law Michaelis-Menten; pH 7.6, 22 °C; concentration(D-Xylulose 5-phosphate) 0.003 M, concentration(unknown compound) 0.00244 mg/ml, Km(D-Ribose 5-phosphate) 6.6e-05 M, concentration(D-Ribose 5-phosphate) 2e-05 to 0.0001 M